Lipid metabolic pathway analysis of identified differential lipid species
An Integrated Lipidomics and Phenotype Study Reveals Protective Effect and Biochemical Mechanism of Traditionally Used Alisma orientale Juzepzuk in Chronic Kidney Disease. Fang Dou, et al. Front Pharmacol. 2018;9:53. PMC5809464, F9

Lipid metabolic pathway analysis of identified differential lipid species. (A) Summary of IPA with MetPA including glycerophospholipid metabolism, arachidonic acid metabolism, biosynthesis of unsaturated fatty acids, linoleic acid metabolism, α-linolenic acid metabolism, and glycosylphosphatidylinositol (GPI)-anchor biosynthesis from significantly different lipid species. The size and color of each circle is based on pathway impact values and p-values, respectively. (B) Overview of glycerophospholipid metabolism with MetPA (reference map by KEGG). Green boxes represent enzymatic activities with putative cases of analogous activities in rats. (C) Lipid metabolic networks were constructed by using Wikipathways, Signalink, SMPDB, Reactome, PhosphoSitePlus, NetPath and MatrixDB. Adenine-induced CKD were associated with glycerophospholipid metabolism, triacylglycerol degradation, fatty acid activity, arachidonic acid metabolism and metabolism of lipids and lipoproteins.

Candidate Homo sapiens genes, from OCR of the figure and alias matching: CAT, IMPACT, TYW1, AN, PC
